Pyruvate metabolism in an organism that the file does not name
Subsystem of Published model iMP429_fixed, a genome-scale metabolic model of an organism that the file does not name. It holds 4 reactions and 8 genes.
The model file names no subsystems; reactions are grouped by the subsystem or pathway that their identifiers have in BiGG, VMH, KEGG or MetaCyc, so a group may be only a fragment of its pathway.

1. acetate kinase (ACKr), EC 2.7.2.1, 2.7.2.15
   Acetate + ATP(4-) <-> Acetyl phosphate + ADP  (cytosol)
   Genes: stu1857

2. phosphotransacetylase (PTAr), EC 2.3.1.8
   Acetyl-CoA + phosphate <-> Acetyl phosphate + CoA  (cytosol)
   Genes: stu1455

3. alcohol dehydrogenase ethanol NAD (ALCD2x), EC 1.1.1.1, 1.1.1.71
   Ethanol + NAD+ <-> Acetaldehyde + H+ + NADH  (cytosol)
   Genes: stu0880 or stu0881 or stu0882 or stu0936

4. Formate C acetyltransferase (PFL), EC 2.3.1.54
   CoA + pyruvate <-> Acetyl-CoA + Formate  (cytosol)
   Genes: stu1640 and stu1657